EC 2.4.99.18: dolichyl-diphosphooligosaccharide-protein glycotransferase (BRENDA) (part 3 of 6)
Reaction: dolichyl diphosphooligosaccharide + [protein]-L-asparagine = dolichyl diphosphate + a glycoprotein with the oligosaccharide chain attached by N-beta-D-glycosyl linkage to a protein L-asparagine

Substrates and products (continued):
- pentaprenyl diphospho-N-acetyl-D-galactosamine + [protein]-L-asparagine -> pentaprenyl diphosphate + [protein]-N-(N-acetyl-D-galactosaminyl)-L-asparagine (PglB can utilize shorter polyisoprenol (pentaprenol) as the lipid carrier, albeit with reduced efficiency); Campylobacter jejuni [Li 2010]
- triantennary Man9GlcNAc2 dolichyl disphosphate + VSG221 coat glycoprotein -> dolichyl disphosphate + protein with oligosaccharide attached to protein L-asparagine (selective transfer of TbSTT3B to neutral to basic regions of polypeptides responsible for most or all oligomannose N-glycans in Trypanosoma brucei glycoproteins); Trypanosoma brucei [Izquierdo 2009]
- undecaprenyl diphospho-N-acetyl-D-galactosamine + [protein]-L-asparagine -> undecaprenyl diphosphate + [protein]-N-(N-acetyl-D-galactosaminyl)-L-asparagine (PglB is solely responsible for the oligosaccharyltransferase activity. PglB can transfer a monosaccharide, e.g. GalNAc to a peptide acceptor. PglB exhibits relaxed sugar substrate specificity); Campylobacter jejuni [Li 2010]

Metals and ions:
- Mg2+; Gallus gallus [Knauer 1999]
- Mg2+ (30% as effective as Mn2+); Gallus gallus [Das 1980]
- Mg2+ (absolute requirement for a divalent cation, Mg2+ is 30% as effective as Mn2+); Gallus gallus [Das 1980]
- Mg2+ (absolute requirement for divalent cations that can adopt an octahedral coordination geometry with preference for Mn2+ over Mg2+); Saccharomyces cerevisiae [Knauer 1999]
- Mg2+ (divalent cation required. Mg2+, at concentration of 10 mM yields only one third the activity observed with Mn2+); Saccharomyces cerevisiae [Sharma 1981]
- Mg2+ (inhibition above 3 mM); Gallus gallus [Das 1980]
- Mn2+; Gallus gallus [Knauer 1999]
- Mn2+ (absolute requirement for a divalent cation, 3 mM Mn2+); Gallus gallus [Das 1980]
- Mn2+ (absolute requirement for divalent cations that can adopt an octahedral coordination geometry with preference for Mn2+ over Mg2+); Saccharomyces cerevisiae [Knauer 1999]
- Mn2+ (activates); Archaeoglobus fulgidus [Matsumoto 2012]
- Mn2+ (divalent cation required, 1 mM Mn2+ is optimal); Saccharomyces cerevisiae [Sharma 1981]
- Mn2+ (requirement); Gallus gallus [Das 1980, Welply 1985, Welply 1983]
- Mn2+ (the enzyme requires the addition of divalent metal cations such as Mn2+); Methanococcus voltae [Larkin 2013]

Activators (+):
- DAD1 might provide structural and functional integrity for the OST complex; Saccharomyces cerevisiae [Mohorko 2011]
- Digitonin (purified enzyme requires 0.1% digitonin for maximal activity); Homo sapiens [Kumar 1998]
- phosphatidylcholine (optimal concentration: 2 mM); Homo sapiens [Kumar 1998]

Inhibitors (-):
- Arg-Asn-Gly-(Gly-allyl)-Ala-Val-methyl ester; Bos taurus [Bause 1983]
- Arg-Asn-Gly-(Gly-allylepoxide)-Ala-Val-methyl ester; Bos taurus [Bause 1983]
- Arg-Asn-Gly-(Gly-epoxyethylglycine)-Ala-Val-methylester; Bos taurus [Bause 1983]
- Arg-Asn-Gly-(Gly-vinyl)-Ala-Val-methyl ester; Bos taurus [Bause 1983]
- Ca2+; Gallus gallus [Welply 1983]
- Cu2+; Gallus gallus [Welply 1983]
- Digitonin (above 0.1%); Homo sapiens [Kumar 1998]
- EDTA; Gallus gallus [Das 1980, Welply 1983]
- L-threoninamide, (2S)-2-(benzoylamino)-4-[(phenylmethyl)amino]butanoylglycyl-L-threonyl-L-valyl; Saccharomyces cerevisiae [Ufret 2000]
- L-threoninamide, (2S)-2-(benzoylamino)-4-[[(4-methoxyphenyl)methyl]amino]butanoylglycyl-L-threonyl-L-valyl; Saccharomyces cerevisiae [Ufret 2000]
- L-threoninamide, (2S)-2-(benzoylamino)-4-[[(4-nitrophenyl)methyl]amino]butanoylglycyl-L-threonyl-L-valyl; Saccharomyces cerevisiae [Ufret 2000]
- L-Threoninamide, (2S)-2-[(6-mercapto-1-oxohexyl)amino]-4-[(2-naphthalenylmethyl)amino]butanoyl-L-cysteinyl-L-threonyl-L-valyl-, cyclic (1-2)-thioether; Saccharomyces cerevisiae [Ufret 2000]
- L-Threoninamide, (2S)-2-[(6-mercapto-1-oxohexyl)amino]-4-[(2-naphthalenylmethyl)amino]butanoyl-L-cysteinyl-L-threonyl-L-valyl-N-(2-phenylethyl)-, cyclic (1-2)-thioether; Saccharomyces cerevisiae [Ufret 2000]
- L-Threoninamide, (2S)-2-[(6-mercapto-1-oxohexyl)amino]-4-[(2-naphthalenylmethyl)amino]butanoyl-L-cysteinyl-L-threonyl-L-valyl-N-[2-(4-nitrophenyl)ethyl]-, cyclic (1-2)-thioether; Saccharomyces cerevisiae [Ufret 2000]
- L-Threoninamide, (2S)-4-(decylamino)-2-[(6-mercapto-1-oxohexyl)amino]butanoyl-L-cysteinyl-L-threonyl-L-valyl-, cyclic (1-2)-thioether; Saccharomyces cerevisiae [Ufret 2000]
- L-threoninamide, (2S)-4-amino-2-[(6-mercapto-1-oxohexyl)amino]butanoyl-L-cysteinyl-L-threonyl-L-valyl-, cyclic (1-2)-thioether; Saccharomyces cerevisiae [Ufret 2000]
- L-Threoninamide, (2S)-4-amino-2-[(6-mercapto-1-oxohexyl)amino]butanoyl-L-cysteinyl-L-threonyl-L-valyl-N-(2-phenylethyl)-, cyclic (1-2)-thioether; Saccharomyces cerevisiae [Ufret 2000]
- L-Threoninamide, (2S)-4-amino-2-[(6-mercapto-1-oxohexyl)amino]butanoyl-L-cysteinyl-L-threonyl-L-valyl-N-(4-phenylbutyl)-, cyclic (1-2)-thioether; Saccharomyces cerevisiae [Ufret 2000]
- L-Threoninamide, (2S)-4-amino-2-[(6-mercapto-1-oxohexyl)amino]butanoyl-L-cysteinyl-L-threonyl-L-valyl-N-[2-(4-nitrophenyl)ethyl]-, cyclic (1-2)-thioether; Saccharomyces cerevisiae [Ufret 2000]
- Mg2+ (above 3 mM); Gallus gallus [Das 1980]
- Mg2+ (no inhibition); Gallus gallus [Welply 1983]
- N-benzoyl-Asn-Leu-Thr; Gallus gallus [Welply 1983]
- N-dinitrobenzoyl-Arg-Asn-Ala-epoxyethylglycine-Ala-Val (Asn residue of the inhibitor is glycosylated during inactivation); Sus scrofa [Bause 1997]
- N-octanoyl-Asn-Leu-Thr; Gallus gallus [Welply 1983]
- N-t-butoxycarbonyl-Asn-Leu-Thr; Gallus gallus [Welply 1983]
- octylglucoside (concentration 1%); Saccharomyces cerevisiae [Sharma 1981]
- RNAi (silencing of TbSTT3A); Trypanosoma brucei [Izquierdo 2009]
- Zn2+; Gallus gallus [Welply 1983]

KM:
- dissociation constant KD=9.97 mM; Saccharomyces cerevisiae [Huang 2010]
- kinetic study with intact microsomal membrane. Km-value for Nalpha-Ac-Asn-Leu-Thr-NHCH3 is 0.01 mM; Gallus gallus [Welply 1983]
- 0.00015 mM for Nalpha-Ac-Asn-Tyr-Thr-NH2; Saccharomyces cerevisiae [Karaoglu 2001]
- 0.0005 mM for dolichyl diphosphochitobiose-(Man)9-(Glc)3; Saccharomyces cerevisiae [Sharma 1981]
- 0.0008 mM for acetyl-DQNAT-(4-nitrophenylalanine)-NH2; Campylobacter jejuni [Chen 2007]
- 0.00087 mM for acetyl-DFNAT-(4-nitrophenylalanine)-NH2; Campylobacter jejuni [Chen 2007]
- 0.00106 mM for acetyl-DVNAT-(4-nitrophenylalanine)-NH2; Campylobacter jejuni [Chen 2007]
- 0.0012 mM for dolichyl diphosphochitobiose; Saccharomyces cerevisiae [Sharma 1981]
- 0.00122 mM for acetyl-DFNVT-(4-nitrophenylalanine)-NH2; Campylobacter jejuni [Chen 2007]
- 0.00144 mM for acetyl-DVNVT-(4-nitrophenylalanine)-NH2; Campylobacter jejuni [Chen 2007]
- 0.003 mM for acetyl-DVNAS-(4-nitrophenylalanine)-NH2; Campylobacter jejuni [Chen 2007]
- 0.021 mM for dolichyl-diphosphochitobiose-(Man)9-(Glc)3; Saccharomyces cerevisiae [Karaoglu 2001]
- 0.0225 mM for acetyl-EVNAT-(4-nitrophenylalanine)-NH2; Campylobacter jejuni [Chen 2007]
- 0.0315 mM for dolichyl-diphosphochitobiose-(Man)9; Saccharomyces cerevisiae [Karaoglu 2001]
- 0.05 mM for Tyr-Asn-Leu-Thr-Ser-Val (reaction with dolichyl diphosphochitobiose-Man9Glc3); Saccharomyces cerevisiae [Sharma 1981]
- 0.072 mM for diphenyl-Ala-Leu-Glu-Asn-Ala-Thr-Arg-NH2 (membrane-bound enzyme); Gallus gallus [Ronin 1981]
- 0.08 mM for acetyl-Asn-Ala-Thr (membrane-bound enzyme); Gallus gallus [Ronin 1981]
- 0.08 mM for Tyr-Gln-Ser-Asn-Ser-Thr-Met (membrane-bound enzyme); Gallus gallus [Ronin 1981]
- 0.127 mM for Tyr-Gln-Ser-Asn-Ser-Thr-Met (solubilized enzyme); Gallus gallus [Ronin 1981]
- 0.143 mM for acetyl-Asn-Ala-Thr (solubilized enzyme); Gallus gallus [Ronin 1981]
- 0.16 mM for N-benzoyl-Asn-Gly-Thr-NHCH3; Sus scrofa [Breuer 2001]
- 0.23 mM for diphenyl-Ala-Leu-Glu-Asn-Ala-Thr-Arg-NH2 (solubilized enzyme); Gallus gallus [Ronin 1981]
- 0.23 mM for diphenyl-AlaLeu-Glu-Asn-Ala-Thr-Arg-NH2; Gallus gallus [Ronin 1981]
- 0.25 mM for benzoyl-Asn-Leu-Thr-N-methyl-threonine; Sus scrofa [Imperiali 1991]
- 0.278 mM for acetyl-Asn-Lys-Thr; Gallus gallus [Ronin 1981]
- 0.29 mM for Tyr-Asn-Leu-Thr-Ser-Val; Rattus norvegicus [Bause 1979]
- 0.3 mM for Ala-Leu-Gln-Asn-Ala-Thr-Arg (solublilized enzyme); Gallus gallus [Ronin 1981]
- 0.3 mM for Ala-Leu-Glu-Asn-Ala-Thr-Arg-NH2; Gallus gallus [Ronin 1981]
- 0.358 mM for Ala-Leu-Gln-Asn-Ala-Thr-Arg (membrane bound enzyme); Gallus gallus [Ronin 1981]
- 0.56 mM for Asn-Ala-Thr (solubilized enzyme); Gallus gallus [Ronin 1981]
- 0.6 mM for N-benzoyl-Asn-Gly-Ser-NHCH3; Sus scrofa [Breuer 2001]
- 0.6 mM for Tyr-Asn-Leu-Thr-Ser-Val (reaction with dolichyl diphosphochitobiose); Saccharomyces cerevisiae [Sharma 1981]
- 1 mM for Ac-Asn-Leu-Thr-NH2; Sus scrofa [Imperiali 1991]
- 12.5 mM for N-benzoyl-Asn-Gly-D-allo-Thr-NHCH3; Sus scrofa [Breuer 2001]
- 2 mM for Ac-Asn-Ala-Thr-NH2; Sus scrofa [Imperiali 1991]
- 2.09 mM for Asn-Ala-Thr (membrane-bound enzyme); Gallus gallus [Ronin 1981]
- 3.3 mM for Asn-Asp-Thr; Sus scrofa [Imperiali 1991]
- 4.3 mM for N-benzoyl-Asn-Gly-L-threo-beta-hydroxynorvaline-NHCH3; Sus scrofa [Breuer 2001]

Specific activity:
- development of an in vitro assay, which uses polyacrylamide gel electrophoresis as the separation mechanism. The peptide substrate is labeled with a fluorescent dye, and the glycopeptide products are detected and quantified by fluorescence gel imaging. This method will is efficient and user-friendly; Pyrococcus furiosus [Kohda 2007]
- 0.000985 µmol/min/mg; Canis lupus familiaris [Kelleher 1992]

Function:
- Canine OST isoforms harboring the different Stt3 proteins differ in catalytic activity and substrate selectivity. OST complexes with the Stt3-B isoform are more active reaching 8 to 12fold higher Vmax values for glycopeptide formation than complexes containing Stt3-A. The increased catalytic activity for Stt3-B complexes coincides with a reduced selectivity with respect to the oligosaccharide donor substrate. OST complexes with Stt3-B accept the dolichol-pyrophosphate-activated Glc3Man9GlcNAc2 and Man9GlcNAc2 substrates with roughly the same specificity, whereas OST complexes with Stt3-A are more selective, as reflected by increased Km values forMan9GlcNAc2 relative to Glc3Man9GlcNAc2. Stt3-A and Stt3-B also differ in their acceptor substrate selectivity; Saccharomyces cerevisiae [Mohorko 2011]
- OST complexes containing Stt3-B are more active than OST complexes harboring Stt3-A. Stt3-A and Stt3-B also differ in their acceptor substrate selectivity; Homo sapiens [Mohorko 2011]
- Ost3p structure-function relationship, overview; Saccharomyces cerevisiae [Jamaluddin 2011]
- Ost6p structure-function relationship, overview; Saccharomyces cerevisiae [Jamaluddin 2011]
- evolution (OST is a heterooligomeric membrane protein complex in animals, plants, and fungi. In bacteria, archaea, and protozoa, OST is a monomer); Homo sapiens, Saccharomyces cerevisiae, Canis lupus familiaris [Mohorko 2011]
- evolution (the catalytic subunit of OST is called STT3 in eukaryotes, AglB in archaea, and PglB in eubacteria. Archaeoglobus f ulgidus encodes three AglB paralogues, two of them are the shortest AglBs across all domains of life.); Archaeoglobus fulgidus [Matsumoto 2012]
- malfunction (congenital disorders of glycosylation (CDG) have severe effects in humans, complete loss is lethal for eukaryots); Saccharomyces cerevisiae [Huang 2010]
- malfunction (defects in N-linked glycosylation results in a class of inherited diseases known as congenital disorders of glycosylation); Homo sapiens [Mohanty 2020]
- malfunction (instability of the temperature-sensitive DAD1 mutant at restrictive temperature causes a time-dependent degradation of the other OST subunits ribophorin I, ribophorin II, and OST48, disrupting the entire OST complex. Loss of OST activity caused by DAD1 instability results in severe hypoglycosylation that might induce apoptosis. Mutations affecting the biosynthesis of the activated Glc3Man9GlcNAc2 oligosaccharide substrate or the biogenesis of OSTs generally have a systemic effect in eukaryotes and alter glycosylation of many different glycoproteins); Saccharomyces cerevisiae [Mohorko 2011]
- malfunction (mutations affecting the biosynthesis of the activated Glc3Man9GlcNAc2 oligosaccharide substrate or the biogenesis of OSTs generally have a systemic effect in eukaryotes and alter glycosylation of many different glycoproteins); Canis lupus familiaris [Mohorko 2011]
- malfunction (mutations affecting the biosynthesis of the activated Glc3Man9GlcNAc2 oligosaccharide substrate or the biogenesis of OSTs generally have a systemic effect in eukaryotes and alter glycosylation of many different glycoproteins. It is the substrate specificity of OST that translates defects in the biosynthesis of the oligosaccharide substrate into a generalized and multisystemic deficiency observed for the different forms of human congenital disorders of glycosylation type I. Mutations in the subunit paralogues N33/Tusc3 and IAP do not yield the pleiotropic phenotypes typical for CDG type I but specifically result in nonsyndromic mental retardation); Homo sapiens [Mohorko 2011]
- malfunction (simultaneous TbSTT3A and TbSTT3B knockdown prevents parasite growth in the bloodstream); Trypanosoma brucei [Izquierdo 2009]
- metabolism (in the central reaction of the N-linked glycosylation pathway, one of the most abundant modifications of proteins in eukaryotes, oligosaccharyltransferase, a multimeric complex located at the membrane of the endoplasmic reticulum, transfers a preassembled oligosaccharide to selected asparagine residues within the consensus sequence asparagine-X-serine/threonine); Homo sapiens [Mohorko 2011]
- metabolism (in the central reaction of the N-linked glycosylation pathway, one of the most abundant modifications of proteins in eukaryoties, oligosaccharyltransferase, a multimeric complex located at the membrane of the endoplasmic reticulum, transfers a preassembled oligosaccharide to selected asparagine residues within the consensus sequence asparagine-X-serine/threonine); Saccharomyces cerevisiae, Canis lupus familiaris [Mohorko 2011]
- physiological function (In the yeast OST complex, OST4p regulates the incorporation of the two functionally equivalent, but mutually exclusive, subunits OST3p and OST6p. the catalytic subunit of the eukaryotic OST and catalyzes the transfer of a highly defined, lipid-linked oligosaccharide (LLO) donor substrate to a multitude of peptide acceptor sequences located in different substrate proteins); Canis lupus familiaris [Mohorko 2011]
- physiological function (N-linked glycosylation of nascent polypeptides in the lumen of the endoplasmic reticulum); Saccharomyces cerevisiae [Huang 2010]
- physiological function (O-glycosylation of type IV pilins in bacteria); Neisseria meningitidis [Faridmoayer 2008]
- physiological function (TbSTT3A and TbSTT3B N-glycosylation together is essential for infectivity in mice); Trypanosoma brucei [Izquierdo 2009]
- physiological function (asparagine-linked glycosylation (N-linked glycosylation) is an essential and highly conserved post-translational protein modification. This modification is essential for specific molecular recognition, protein folding, sorting in the endoplasmic reticulum, cell-cell communication, and stability); Saccharomyces cerevisiae [Mohanty 2020]
- physiological function (asparagine-linked glycosylation (N-linked glycosylation) is an essential and highly conserved post-translational protein modification. This modification is essential for specific molecular recognition, protein folding, sorting in the endoplasmic reticulum, cell-cell communication, and stability. In humans and other mammals, the oligosaccharyltransferase (OST) complex has diverged into two distinct isoforms known as OST-A and OST-B that perform distinctly different roles in N-linked glycosylation of proteins. OST-A is connected directly to the translocation channel called Sec61 in the ER membrane and scans the newly synthesized unfolded polypeptide chain emerging from the ribosome for glycosylation sites. Therefore, OST-A is responsible for the majority of N-linked glycosylation in mammals. OST-B seems to act in a proofreading role to catch glycosylation sites that OST-A misses for partially folded proteins or proteins that contain disulfide bonds); Homo sapiens [Mohanty 2020]
- physiological function (asparagine-linked glycosylation is a common and vital co- and post-translocational modification of diverse secretory and membrane proteins in eukaryotes that is catalyzed by the multiprotein complex oligosaccharyltransferase. Isozymes Ost3p or Ost6p possess different protein substrate specificities at the level of individual glycosylation sites, model of Ost3/6p function in which they transiently bind stretches of nascent polypeptide substrate to inhibit protein folding, thereby increasing glycosylation efficiency at nearby asparagine residues); Saccharomyces cerevisiae [Jamaluddin 2011]
- physiological function (asparagine-linked glycosylation is a common and vital co- and post-translocational modification of diverse secretory and membrane proteins in eukaryotes that is catalyzed by the multiprotein complex oligosaccharyltransferase. Ispzymes Ost3p or Ost6p possess different protein substrate specificities at the level of individual glycosylation sites. Ost6p, which has a peptide-binding groove with a strongly hydrophobic base lined by neutral and basic residues, binds peptides enriched in hydrophobic and acidic amino acids. Model of Ost3/6p function in which they transiently bind stretches of nascent polypeptide substrate to inhibit protein folding, thereby increasing glycosylation efficiency at nearby asparagine residues); Saccharomyces cerevisiae [Jamaluddin 2011]
- physiological function (free monomeric enzyme with broad specificity for nonglucosylated lipid-linked mannose-oligosaccharides typical for protists, incorporated in yeast enzyme complex it also transfers the common eukaryotic Glc3Man9GlcNAc2-PP-Dol donor); Leishmania major [Hese 2008]
- physiological function (oligosaccharyltransferase (OST) catalyzes the transfer of a high-mannose glycan onto secretory proteins in the endoplasmic reticulum. Mammals express two distinct oligosaccharyltransferase complexes that act in a cotranslational (OST-A) or posttranslocational (OST-B) manner. The distinct functions of the two human complexes are based on structural differences of their catalytic subunits STT3A and STT3B, which result in interactions with distinct subunits and different affinities for acceptor peptides); Homo sapiens [Ramirez 2019]
- physiological function (oligosaccharyltransferase transfers glycan to asparagine in the N-glycosylation sequon, the lysine and isoleucine residues in the DK/MI motif participate in the Ser/Thr recognition in the sequon); Archaeoglobus fulgidus [Matsumoto 2012]
- physiological function (subunits Ost3p and Ost6p are necessary for efficient glycosylation of distinct defined glycosylation sites); Saccharomyces cerevisiae [Schulz 2009a]
- physiological function (the catalytic subunit of the eukaryotic OST and catalyzes the transfer of a highly defined, lipid-linked oligosaccharide (LLO) donor substrate to a multitude of peptide acceptor sequences located in different substrate proteins); Saccharomyces cerevisiae [Mohorko 2011]
- physiological function (the catalytic subunit of the eukaryotic OST and catalyzes the transfer of a highly defined, lipid-linked oligosaccharide (LLO) donor substrate to a multitude of peptide acceptor sequences located in different substrate proteins. The Stt3 subunit of OST harbors the catalytic center of the enzyme, and some components of the OST complex are involved in the recognition and utilization of glycosylation sites in specific glycoproteins. The oxidoreductase activity of subunits N33/Tusc3 and IAP is required for glycosylation of a subset of proteins essential for brain development); Homo sapiens [Mohorko 2011]

Expression:
- up-regulated (induced by the addition of copper to media); Leishmania major [Hese 2008]

Localisation:
- endoplasmic reticulum; Saccharomyces cerevisiae [Huang 2010]
- endoplasmic reticulum (N-linked glycosylation occurs in the endoplasmic reticulum lumen by the membrane associated oligosaccharyltransferase enzyme complex); Homo sapiens, Saccharomyces cerevisiae [Mohanty 2020]
- endoplasmic reticulum (OST48, ribophorin I and ribophorin II possess a type I membrane topology with the bulk of their polypeptide chains directed to towards the lumen of the endoplasmic reticulum); Sus scrofa [Hardt 2001]
- endoplasmic reticulum (multiple oligosaccharyl transferase isoforms with different affinities for the translocon and ribosome and with heterogeneous subunit composition might exist in the endoplasmic reticulum membrane, thereby providing a means of regulating protein N-glycosylation); Saccharomyces cerevisiae [Kowarik 2006b]
- endoplasmic reticulum (oligosaccharyl transferase has a large domain in the lumenal side of endoplasmic reticulum where the catalysis occurs. The lumenal domain mainly comprises the catalytic Stt3p, the donor substrate-recognizing Wbp1p, and the acceptor substrate-recognizing Ost1p); Saccharomyces cerevisiae [Li 2008]
- endoplasmic reticulum membrane; Homo sapiens, Saccharomyces cerevisiae, Canis lupus familiaris [Mohorko 2011]
- endoplasmic reticulum membrane (reaction takes place in the lumen); Saccharomyces cerevisiae [Jamaluddin 2011]
- membrane; Saccharomyces cerevisiae, Sus scrofa, Pyrococcus furiosus, Campylobacter jejuni [Pathak 1997, Knauer 1999, Igura 2008, Kohda 2007, Maita 2010]
- membrane (OST48, ribophorin I and ribophorin II possess a type I membrane topolyogy with the bulk of their polypeptide chains directed towards the lumen of the endoplasmic reticulum); Sus scrofa [Hardt 2001]
- membrane (PglB possesses 11 transmembrane segments and two relatively large periplasmic regions other than the C-terminal domain); Campylobacter jejuni [Li 2010]
- membrane (associated); Homo sapiens [Gayen 2011]
- membrane (bound to); Saccharomyces cerevisiae, Crithidia fasciculata, Trypanosoma cruzi, Leptomonas samueli, Strigomonas culicis, Bos taurus [Lee 1993, Bosch 1988, Bause 1983, Sharma 1981, Knauer 1999]
- membrane (membrane protein complex. Ost2p and Stt3p have only their N terminus located in the cytosol. Ost3p and Swp1p have only their C terminus oriented in the cytosol. In the case of Ost5p and Ost6p, both their N and C termini are present in the cytosol); Saccharomyces cerevisiae [Yan 2005]
- membrane (multiple oligosaccharyl transferase isoforms with different affinities for the translocon and ribosome and with heterogeneous subunit composition might exist in the endoplasmic reticulum membrane, thereby providing a means of regulating protein N-glycosylation); Saccharomyces cerevisiae [Kowarik 2006b]
- membrane (oligosaccharyl transferase consists of nine different subunits, all of which contain one or more predicted transmembrane segments); Saccharomyces cerevisiae [Lennarz 2007]
- membrane (oligosaccharyl transferase consists of nine different subunits, all of which contain one or more predicted transmembrane segments. Ost4p is a minimembrane protein); Saccharomyces cerevisiae [Lennarz 2007]
- membrane (oligosaccharyl transferase consists of nine different subunits, all of which contain one or more predicted transmembrane segments. Ost5p is a membrane protein); Saccharomyces cerevisiae [Lennarz 2007]
- membrane (oligosaccharyl transferase consists of nine different subunits, all of which contain one or more predicted transmembrane segments. Swp1p probably possesses three transmembrane segments, with its N-terminus in the lumen and C-terminus in the cytosol); Saccharomyces cerevisiae [Lennarz 2007]
- membrane (oligosaccharyl transferase consists of nine different subunits, all of which contain one or more predicted transmembrane segments. The Ost2 protein possesses three transmembrane segments, with its N-terminus in the cytosol and C-terminus directed towards the lumen); Saccharomyces cerevisiae [Lennarz 2007]
- membrane (oligosaccharyl transferase consists of nine different subunits, all of which contain one or more predicted transmembrane segments. The functional domain of Ost1p is its membrane-anchored lumenal domain); Saccharomyces cerevisiae [Lennarz 2007]
- membrane (oligosaccharyl transferase consists of nine different subunits, all of which contain one or more predicted transmembrane segments. The sequence of the lumen-oriented half of the transmembrane domain is important for the function of the Wbp1 protein); Saccharomyces cerevisiae [Lennarz 2007]
- microsome; Saccharomyces cerevisiae, Rattus norvegicus, Bos taurus, Gallus gallus, Homo sapiens, Canis lupus familiaris [Lee 1993, Bause 1979, Bause 1983, Welply 1985, Ronin 1981, Kumar 1998, Ufret 2000, Kelleher 2003, Li 2008]
- microsome (luminal face of membrane); Gallus gallus [Welply 1983]
- microsome (rough); Canis lupus familiaris [Kelleher 1997, Shibatani 2005]
- ribosome (oligosaccharyltransferase forms a binary complex with ribosomes. Reconstitution of a binary complex containing oligosaccharyltransferase and ribosomes and its electron microscopic images. Oligosaccharyltransferase, the Sec61 complex, and ribosomes form a ternary complex in vitro); Saccharomyces cerevisiae [Harada 2009]
- rough endoplasmic reticulum; Gallus gallus, Canis lupus familiaris [Das 1980, Welply 1985, Ronin 1981, Kelleher 1997]
- rough endoplasmic reticulum (integral membrane protein, tightly associated to luminal side of membrane); Gallus gallus, Drosophila melanogaster, Mus musculus, Rattus norvegicus, Saccharomyces cerevisiae, Oryctolagus cuniculus, Canis lupus familiaris [Kaplan 1987]
- rough endoplasmic reticulum (ribophorin I and II are integral membrane glycoproteins); Canis lupus familiaris [Kelleher 1992]
- rough endoplasmic reticulum (the enzyme is oriented at the luminal face of the endoplasmic membrane); Gallus gallus [Welply 1983]

References:
[Das 1980] Das, R.C.; Heath, E.C. Dolichyldiphosphoryloligosaccharide-protein oligosaccharyltransferase; solubilization, purification, and properties (1980), Proc. Natl. Acad. Sci. USA, 77, 3811-3815.
[Kaplan 1987] Kaplan, H.A.; Welply, J.K.; Lennarz, W.J. Oligosaccharyl transferase: the central enzyme in the pathway of glycoprotein assembly (1987), Biochim. Biophys. Acta, 906, 161-173.
[Lee 1993] Lee, J.; Coward, J.K. Oligosaccharyltransferase: synthesis and use of deuterium-labeled peptide substrates as mechanistic probes (1993), Biochemistry, 32, 6794-6801.
[Bause 1979] Bause, E. Studies on the acceptor specificity of asparagine-N-glycosyl-transferase from rat liver (1979), FEBS Lett., 103, 296-299.
[Bosch 1988] Bosch, M.; Trombetta, S.; Engstrom, U.; Parodi, A.J. Characterization of dolichol diphosphate oligosaccharide: protein oligosaccharyltransferase and glycoprotein-processing glucosidases occurring in trypanosomatid protozoa (1988), J. Biol. Chem., 263, 17360-17365.
[Bause 1983] Bause, E. Active-site-directed inhibition of asparagine N-glycosyltransferases with epoxy-peptide derivatives (1983), Biochem. J., 209, 323-330.
[Welply 1985] Welply, J.K.; Shenbagamurthi, P.; Naider, F.; Park, H.R.; Lennarz, W.J. Active site-directed photoaffinity labeling and partial characterization of oligosaccharyltransferase (1985), J. Biol. Chem., 260, 6459-6465.
[Kelleher 1992] Kelleher, D.J.; Kreibich, G.; Gilmore, R. Oligosaccharyltransferase activity is associated with a protein complex composed of ribophorins I and II and a 48 kd protein (1992), Cell, 69, 55-65.
[Imperiali 1991] Imperiali, B.; Shannon, K.L. Differences between Asn-Xaa-Thr-containing peptides: a comparison of solution conformation and substrate behavior with oligosaccharyltransferase (1991), Biochemistry, 30, 4374-4380.
[Welply 1983] Welply, J.K.; Shenbagamurthi, P.; Lennarz, W.J.; Naider, F. Substrate recognition by oligosaccharyltransferase. Studies on glycosylation of modified Asn-X-Thr/Ser tripeptides (1983), J. Biol. Chem., 258, 11856-11863.
[Ronin 1981] Ronin, C.; Granier, C.; Caseti, C.; Bouchilloux, S.; van Rietschoten, J. Synthetic substrates for thyroid oligosaccharide transferase. Effects of peptide chain length and modifications in the Asn-Xaa-Thr-region (1981), Eur. J. Biochem., 118, 159-164.
[Sharma 1981] Sharma, C.B.; Lehle, L.; Tanner, W. N-Glycosylation of yeast proteins. Characterization of the solubilized oligosaccharyl transferase (1981), Eur. J. Biochem., 116, 101-108.
[Bause 1997] Bause, E.; Wesemann, M.; Bartoschek, A.; Breuer, W. Epoxyethylglycyl peptides as inhibitors of oligosaccharyltransferase: double-labelling of the active site (1997), Biochem. J., 322, 95-102.
[Karaoglu 2001] Karaoglu, D.; Kelleher, D.J.; Gilmore, R. Allosteric regulation provides a molecular mechanism for preferential utilization of the fully assembled dolichol-linked oligosaccharide by the yeast oligosaccharyltransferase (2001), Biochemistry, 40, 12193-12206.
[Kelleher 1997] Kelleher, D.J.; Gilmore, R. DAD1, the defender against apoptotic cell death, is a subunit of the mammalian oligosaccharyltransferase (1997), Proc. Natl. Acad. Sci. USA, 94, 4994-4999.
[Pathak 1997] Pathak, R.; Imperiali, B. A dual affinity tag on the 64-kDa Nlt1p subunit allows the rapid characterization of mutant yeast oligosaccharyl transferase complexes (1997), Arch. Biochem. Biophys., 338, 1-6.
[Kumar 1998] Kumar, V.; Heinemann, F.S.; Ozols, J. Interleukin-2 induces N-glycosylation in T-cells: characterization of human lymphocyte oligosaccharyltransferase (1998), Biochem. Biophys. Res. Commun., 247, 524-529.
[Hardt 2001] Hardt, B.; Aparicio, R.; Bause, E. The oligosaccharyltransferase complex from pig liver: cDNA cloning, expression and functional characterisation (2001), Glycoconj. J., 17, 767-779.
[Knauer 1999] Knauer, R.; Lehle, L. The oligosaccharyltransferase complex from yeast (1999), Biochim. Biophys. Acta, 1426, 259-273.
[Breuer 2001] Breuer, W.; Klein, R.A.; Hardt, B.; Bartoschek, A.; Bause, E. Oligosaccharyltransferase is highly specific for the hydroxy amino acid in Asn-Xaa-Thr/Ser (2001), FEBS Lett., 501, 106-110.
[Ufret 2000] Ufret, M.d.L.; Imperiali, B. Probing the extended binding determinants of oligosaccharyl transferase with synthetic inhibitors of asparagine-linked glycosylation (2000), Bioorg. Med. Chem. Lett., 10, 281-284.
[Shibatani 2005] Shibatani, T.; David, L.L.; McCormack, A.L.; Frueh, K.; Skach, W.R. Proteomic analysis of mammalian oligosaccharyltransferase reveals multiple subcomplexes that contain Sec61, TRAP, and two potential new subunits (2005), Biochemistry, 44, 5982-5992.
[Kelleher 2003] Kelleher, D.J.; Karaoglu, D.; Mandon, E.C.; Gilmore, R. Oligosaccharyltransferase isoforms that contain different catalytic STT3 subunits have distinct enzymatic properties (2003), Mol. Cell, 12, 101-111.
[Yan 2005] Yan, A.; Wu, E.; Lennarz, W.J. Studies of yeast oligosaccharyl transferase subunits using the split-ubiquitin system: topological features and in vivo interactions (2005), Proc. Natl. Acad. Sci. USA, 102, 7121-7126.
[Kowarik 2006b] Kowarik, M.; Numao, S.; Feldman, M.F.; Schulz, B.L.; Callewaert, N.; Kiermaier, E.; Catrein, I.; Aebi, M. N-linked glycosylation of folded proteins by the bacterial oligosaccharyltransferase (2006), Science, 314, 1148-1150.
[Lennarz 2007] Lennarz, W.J. Studies on oligosaccharyl transferase in yeast (2007), Acta Biochim. Pol., 54, 673-677.
[Chen 2007] Chen, M.M.; Glover, K.J.; Imperiali, B. From peptide to protein: comparative analysis of the substrate specificity of N-linked glycosylation in C. jejuni (2007), Biochemistry, 46, 5579-5585.
[Igura 2008] Igura, M.; Maita, N.; Kamishikiryo, J.; Yamada, M.; Obita, T.; Maenaka, K.; Kohda, D. Structure-guided identification of a new catalytic motif of oligosaccharyltransferase (2008), EMBO J., 27, 234-243.
[Kohda 2007] Kohda, D.; Yamada, M.; Igura, M.; Kamishikiryo, J.; Maenaka, K. New oligosaccharyltransferase assay method (2007), Glycobiology, 17, 1175-1182.
[Li 2008] Li, H.; Chavan, M.; Schindelin, H.; Lennarz, W.J.; Li, H. Structure of the oligosaccharyl transferase complex at 12.ANG. resolution (2008), Structure, 16, 432-440.
[Li 2010] Li, L.; Woodward, R.; Ding, Y.; Liu, X.W.; Yi, W.; Bhatt, V.S.; Chen, M.; Zhang, L.W.; Wang, P.G. Overexpression and topology of bacterial oligosaccharyltransferase PglB (2010), Biochem. Biophys. Res. Commun., 394, 1069-1074.
[Huang 2010] Huang, C.; Mohanty, S.; Banerjee, M. A novel method of production and biophysical characterization of the catalytic domain of yeast oligosaccharyl transferase (2010), Biochemistry, 49, 1115-1126.
[Izquierdo 2009] Izquierdo, L.; Schulz, B.L.; Rodrigues, J.A.; Guether, M.L.; Procter, J.B.; Barton, G.J.; Aebi, M.; Ferguson, M.A. Distinct donor and acceptor specificities of Trypanosoma brucei oligosaccharyltransferases (2009), EMBO J., 28, 2650-2661.
[Hese 2008] Hese, K.; Otto, C.; Routier, F.H.; Lehle, L. The yeast oligosaccharyltransferase complex can be replaced by STT3 from Leishmania major (2008), Glycobiology, 19, 160-171.
[Faridmoayer 2008] Faridmoayer, A.; Fentabil, M.A.; Haurat, M.F.; Yi, W.; Woodward, R.; Wang, P.G.; Feldman, M.F. Extreme substrate promiscuity of the Neisseria oligosaccharyl transferase involved in protein O-glycosylation (2008), J. Biol. Chem., 283, 34596-34604.
[Maita 2010] Maita, N.; Nyirenda, J.; Igura, M.; Kamishikiryo, J.; Kohda, D. Comparative structural biology of eubacterial and archaeal oligosaccharyltransferases (2010), J. Biol. Chem., 285, 4941-4950.
[Schulz 2009a] Schulz, B.L.; Aebi, M. Analysis of glycosylation site occupancy reveals a role for Ost3p and Ost6p in site-specific N-glycosylation efficiency (2009), Mol. Cell. Proteomics, 8, 357-364.
[Harada 2009] Harada, Y.; Li, H.; Li, H.; Lennarz, W.J. Oligosaccharyltransferase directly binds to ribosome at a location near the translocon-binding site (2009), Proc. Natl. Acad. Sci. USA, 106, 6945-6949.
[Gayen 2011] Gayen, S.; Kang, C. Solution structure of a human minimembrane protein Ost4, a subunit of the oligosaccharyltransferase complex (2011), Biochem. Biophys. Res. Commun., 409, 572-576.
[Matsumoto 2012] Matsumoto, S.; Igura, M.; Nyirenda, J.; Matsumoto, M.; Yuzawa, S.; Noda, N.; Inagaki, F.; Kohda, D. Crystal structure of the C-terminal globular domain of oligosaccharyltransferase from Archaeoglobus fulgidus at 1.75 A resolution (2012), Biochemistry, 51, 4157-4166.
[Mohorko 2011] Mohorko, E.; Glockshuber, R.; Aebi, M. Oligosaccharyltransferase: the central enzyme of N-linked protein glycosylation (2011), J. Inherit. Metab. Dis., 34, 869-878.
[Jamaluddin 2011] Jamaluddin, M.F.; Bailey, U.M.; Tan, N.Y.; Stark, A.P.; Schulz, B.L. Polypeptide binding specificities of Saccharomyces cerevisiae oligosaccharyltransferase accessory proteins Ost3p and Ost6p (2011), Protein Sci., 20, 849-855.
[Larkin 2013] Larkin, A.; Chang, M.M.; Whitworth, G.E.; Imperiali, B. Biochemical evidence for an alternate pathway in N-linked glycoprotein biosynthesis (2013), Nat. Chem. Biol., 9, 367-373.
[Mohanty 2020] Mohanty, S.; Chaudhary, B.P.; Zoetewey, D. Structural insight into the mechanism of N-linked glycosylation by oligosaccharyltransferase (2020), Biomolecules, 10, 624 .
[Ramirez 2019] Ramirez, A.S.; Kowal, J.; Locher, K.P. Cryo-electron microscopy structures of human oligosaccharyltransferase complexes OST-A and OST-B (2019), Science, 366, 1372-1375 .